Glycolysis in Pseudotsuga menziesii (Douglas-fir) (Abies menziesii)

Class: Carbohydrate degradation

Sub-pathway: pyruvate from D-glyceraldehyde 3-phosphate
Step 1 of 5: Glyceraldehyde-3-phosphate dehydrogenase, cytosolic, UniProt P85954, EC 1.2.1.12
  D-glyceraldehyde 3-phosphate + phosphate + NAD(+) = (2R)-3-phospho-glyceroyl phosphate + NADH + H(+) [RHEA:10300]
  Location: Cytoplasm
  Evidence for the pathway: curator inference
